Organism: Mus musculus

Receptors in cell-cell communication lists:
Bmpr1a (Bone morphogenetic protein receptor type-1A): listed by Baccin 2020, Cain 2020, CellTalkDB, Ding 2016, NicheNet v1, OmniPath ligrecextra, Skelly 2018, Yuzwa 2016; stimulation; Cytokine; secreted ligand; curators' verdict: correct; PMID 15621726, 11580864, 16189514
Bmpr1b (Bone morphogenetic protein receptor type-1B): listed by Cain 2020, CellTalkDB, Ding 2016, NicheNet v1, OmniPath ligrecextra, Skelly 2018; stimulation; PMID 15621726
Bmpr2 (Bone morphogenetic protein receptor type-2): listed by Cain 2020, CellTalkDB, Ding 2016, NicheNet v1, OmniPath ligrecextra, Skelly 2018; stimulation; PMID 15621726
Acvr1 (Activin receptor type-1): listed by Cain 2020, Ding 2016, NicheNet v1, OmniPath ligrecextra, Skelly 2018; stimulation
Acvr2b (Activin receptor type-2B): listed by Cain 2020, Ding 2016, NicheNet v1, OmniPath ligrecextra, Skelly 2018; stimulation
Acvr2a (Activin receptor type-2A): listed by Cain 2020, NicheNet v1, OmniPath ligrecextra, Skelly 2018; stimulation
Hjv (Hemojuvelin): listed by Cain 2020, ConnectomeDB2025, OmniPath ligrecextra, Skelly 2018; inferred from the human pair; PMID 23029472
Acvr1+Acvr2a: listed by CellChatDB v2, LIANA mouse consensus; BMP signalling; secreted signaling; KEGG: mmu04350; PMID 26893264
Acvr1+Acvr2b: listed by CellChatDB v2, LIANA mouse consensus; BMP signalling; secreted signaling; KEGG: mmu04350; PMID 26893264
Acvr1+Bmpr2: listed by CellChatDB v2, LIANA mouse consensus; BMP signalling; secreted signaling; KEGG: mmu04350; PMID 26893264
Bmpr1a+Bmpr2: listed by CellChatDB v2, LIANA mouse consensus; BMP signalling; secreted signaling; KEGG: mmu04350; PMID 26893264
Bmpr1b+Bmpr2: listed by CellChatDB v2, LIANA mouse consensus; BMP signalling; secreted signaling; KEGG: mmu04350; PMID 26893264
Acvr2a+Bmpr1a: listed by LIANA mouse consensus
Acvr2a+Bmpr1b: listed by LIANA mouse consensus
Acvr2b+Bmpr1a: listed by LIANA mouse consensus
Acvr2b+Bmpr1b: listed by LIANA mouse consensus
Acvrl1 (Activin receptor type-1-like): listed by OmniPath ligrecextra; stimulation
Bmpr1a+Acvr2a: listed by CellChatDB v2; BMP signalling; secreted signaling; KEGG: mmu04350; PMID 26893264
Bmpr1a+Acvr2b: listed by CellChatDB v2; BMP signalling; secreted signaling; KEGG: mmu04350; PMID 26893264
Bmpr1b+Acvr2a: listed by CellChatDB v2; BMP signalling; secreted signaling; KEGG: mmu04350; PMID 26893264
Bmpr1b+Acvr2b: listed by CellChatDB v2; BMP signalling; secreted signaling; KEGG: mmu04350; PMID 26893264
Rgma (Repulsive guidance molecule A): listed by ConnectomeDB2025; inferred from the human pair; PMID 23029472
Rgmb (Repulsive guidance molecule B): listed by ConnectomeDB2025; inferred from the human pair; PMID 23029472

Ligand: Bmp5
Protein name: Bone morphogenetic protein 5